# three prime repair exonuclease 2
KEGG ortholog K10791
Symbol: TREX2
EC: 3.1.11.2

Functional classification
  KEGG Orthology (KO) > Brite Hierarchies > Protein families: genetic information processing > DNA repair and recombination proteins
  Enzymes > 3. Hydrolases > 3.1  Acting on ester bonds > 3.1.11  Exodeoxyribonucleases producing 5'-phosphomonoesters > 3.1.11.2  exodeoxyribonuclease III
  DNA repair and recombination proteins > Eukaryotic type > Other factors with a suspected DNA repair function > Nucleases

Genes in model organisms
  Homo sapiens (human): TREX2
  Mus musculus (house mouse): Trex2
  Rattus norvegicus (rat): Trex2

Cross-references
  GO: 0008296

References
  Mazur DJ and Perrino FW. Identification and expression of the TREX1 and TREX2 cDNA sequences encoding mammalian 3'-->5' exonucleases. J Biol Chem 274:19655-60 (1999) doi:10.1074/jbc.274.28.19655
